Organism: Escherichia coli K-12 MG1655
EC: 3.6.1.-
Location: Cytoplasmic
General function: Involved in nucleotide binding
Specific function: Specific function unknown

Protein: Uncharacterized ABC transporter ATP-binding protein yjjK (yjjK, Z5993, UniProt P0A9W4)